Target: HTR1F
Organism: Homo sapiens
Identifier: P30939
Protein name: 5-hydroxytryptamine receptor 1F

Regulation collected from pathway and interaction resources:
- TPH1 (Tryptophan 5-hydroxylase 1) activates HTR1F [CellTalkDB, Fantom5, HPMR, Wang, iTALK; PMID 32196115, 10953292]
- SLC18A1+TPH1 complex acts on HTR1F [CellChatDB, CellPhoneDB; PMID 23328530]
- SLC18A1+TPH2 complex acts on HTR1F [CellChatDB, CellPhoneDB; PMID 23328530]
- SLC18A2+TPH1 complex acts on HTR1F [CellChatDB, CellPhoneDB; PMID 23328530]
- SLC18A2+TPH2 complex acts on HTR1F [CellChatDB, CellPhoneDB; PMID 23328530]
- SLC6A4+TPH1 complex acts on HTR1F [CellChatDB, CellPhoneDB; PMID 23328530]
- SLC6A4+TPH2 complex acts on HTR1F [CellChatDB, CellPhoneDB; PMID 23328530]
- Signalling regulators without a cited paper, each acts on HTR1F: DDC [CellChatDB, CellPhoneDB]
- 5202 acts on HTR1F [Guide2Pharma; PMID 8380639]

Intercellular roles and location: cell surface, extracellular, plasma membrane, plasma membrane transmembrane, receptor, transmembrane